Hypoxia activated UPR and DDR pathways
Links between the unfolded protein response and the DNA damage response in hypoxia: a systematic review. Hannah Bolland, et al. Biochem Soc Trans. 2021 Jun 30;49(3):1251-1263. PMC8286837, F1

The UPR sensors, PERK, IRE1 and ATF4 are held in an inactive state via the binding of GRP78, a chaperone protein and the master regulator of the UPR. Hypoxia-induced ER stress leads to the dissociation of GRP78 from these sensors as GRP78 detects and binds to unfolded proteins. Following activation, PERK phosphorylates eIF2α to inhibit protein synthesis and allows for the transcription of ATF4 which leads to the transcriptional induction of genes associated with apoptosis, autophagy and amino acid metabolism. Activation of IRE1 followed by autophosphorylation activates its RNase activity leading to the alternative splicing of XBP1u to form XBP1s, a transcription factor that controls the transcription of genes encoding proteins involved in protein folding. ATF6 is transported to the Golgi upon activation where it is processed by S1P and S2P generating a cytosolic fragment (ATF6f) which up-regulates the transcription of genes involved in ERAD. Simultaneously, in the cells in S-phase, hypoxia leads to replication stress, manifested by stalled replication forks, decreased origin firing and an accumulation of single-stranded DNA. Hypoxia-induced replication stress activates the DDR pathway which includes both the ATM and ATR kinases. ATM and ATR phosphorylate their target transducers including, but not limited to, Chk1, Chk2 and p53. The transducers then up-regulate effectors, including genes that play a role in cell cycle arrest, apoptosis and DNA repair. The biological endpoints of UPR and DDR signalling are shared and focus on resolving the stress, allowing the cell time to repair and recover or, in the case of extreme stress and irreparable damage inducing cell death.

Automatic matches of the figure's words to Homo sapiens gene names (unchecked): ATF6, EIF2A, XBP1, ATF4, ATM, ATR, MTOR
Automatic matches of the figure's words to Mus musculus gene names (unchecked): Atf6, Eif2a, Xbp1, Atf4, Atm, Atr, Mtor
